MNXR163645: reaction in the MetaNetX namespace

Reaction: festuclavine = Fumigaclavine B
Not balanced or not checked.
Compounds:
- festuclavine (MNXM1100300; chebi:65045), C16H21N2, charge 1, SMILES C[C@@H]1C[C@@H]2C3=CC=CC4=C3C(=CN4)C[C@H]2[NH+](C)C1
- Fumigaclavine B (MNXM1100303; keggC:C20437), C16H20N2O, charge 0, SMILES C[C@@H]1CN(C)[C@@H]2CC3=CNC4=C3C(=CC=C4)[C@H]2[C@H]1O

The same reaction in each source database:
- KEGG R12093: Festuclavine <=> Fumigaclavine B
